Organism: Homo sapiens

Regulation collected from pathway and interaction resources:
- Signalling regulators without a cited paper, each activates [this gene product]: PPARGC1B, PTPA [KEGG]
- Binding partners, no direction known: ACACB [KEGG]; MLX [BioGRID, HINT, HPRD, Lit-BM-17; PMID 20027290, 11073985, 12446771, 33961781]; PKLR [KEGG]; YWHAB [HPRD, Lit-BM-17; PMID 12446771]

Intercellular roles and location: intracellular

Target: MLXIP
Identifier: Q9HAP2
Protein name: MLX-interacting protein